KN 93
Homo sapiens, Comparative Toxicogenomics Database, MeSH C072105

KN 93 results in decreased activity of protein:
- CAMK1 (PMID 12193581)

KN 93 results in decreased expression of protein:
- CCND1 (PMID 15958590)

KN 93 results in decreased phosphorylation of protein:
- RB1 (PMID 15958590)

Interactions in context:
- KN 93 inhibits the reaction [Digoxin results in increased expression of ABCB1 protein] (PMID 19647009)
- KN 93 inhibits the reaction [Ouabain results in increased expression of ABCB1 protein] (PMID 19647009)
- KN 93 inhibits the reaction [Tetrachlorodibenzodioxin affects the localization of AHR protein] (PMID 18089838)
- KN 93 inhibits the reaction [Tetrachlorodibenzodioxin results in increased expression of AHRR mRNA] (PMID 18089838)
- KN 93 inhibits the reaction [rutacarpine results in increased phosphorylation of AKT1 protein] (PMID 28025122)
- KN 93 inhibits the reaction [rutacarpine results in increased phosphorylation of CAMK2A protein] (PMID 28025122)
- KN 93 inhibits the reaction [rutecarpine inhibits the reaction [tert-Butylhydroperoxide results in increased activity of CASP3 protein]] (PMID 28025122)
- KN 93 inhibits the reaction [Tetrachlorodibenzodioxin results in increased expression of CCL1 mRNA] (PMID 18089838)
- KN 93 inhibits the reaction [Tetrachlorodibenzodioxin results in increased expression of CXCL8 mRNA] (PMID 18089838)
- KN 93 inhibits the reaction [Potassium results in increased expression of CYP11B2 mRNA] (PMID 12193581)
- KN 93 inhibits the reaction [STO 609 results in increased activity of CYP1A1 protein] (PMID 18755850)
- KN 93 inhibits the reaction [Tetrachlorodibenzodioxin results in increased activity of CYP1A1 protein] (PMID 18089838)
- KN 93 inhibits the reaction [Tetrachlorodibenzodioxin results in increased expression of CYP1A1 mRNA] (PMID 18089838)
- KN 93 inhibits the reaction [Tetrachlorodibenzodioxin results in increased expression of CYP1A1 protein] (PMID 18089838)
- KN 93 inhibits the reaction [Tetrachlorodibenzodioxin results in increased expression of CYP1B1 mRNA] (PMID 18089838)
- KN 93 inhibits the reaction [carvacrol results in increased phosphorylation of EGFR protein] (PMID 32535744)
- KN 93 inhibits the reaction [Cadmium Chloride results in decreased activity of FOXO3 protein] (PMID 23673518)
- KN 93 inhibits the reaction [Cadmium Chloride results in increased phosphorylation of FOXO3 protein] (PMID 23673518)
- KN 93 inhibits the reaction [Digoxin affects the localization of HIF1A protein] (PMID 19647009)
- KN 93 inhibits the reaction [Digoxin results in increased phosphorylation of HIF1A protein] (PMID 19647009)
- KN 93 inhibits the reaction [Ouabain affects the localization of HIF1A protein] (PMID 19647009)
- KN 93 inhibits the reaction [Ouabain results in increased phosphorylation of HIF1A protein] (PMID 19647009)
- KN 93 inhibits the reaction [rutacarpine results in increased expression of HMOX1 mRNA] (PMID 28025122)
- KN 93 inhibits the reaction [rutacarpine results in increased expression of HMOX1 protein] (PMID 28025122)
- KN 93 inhibits the reaction [Tetrachlorodibenzodioxin results in increased expression of IL1B mRNA] (PMID 18089838)
- KN 93 inhibits the reaction [Tetrachlorodibenzodioxin results in increased expression of ITGB7 mRNA] (PMID 18089838)
- KN 93 inhibits the reaction [Zinc Sulfate results in increased phosphorylation of MAPK1 protein] (PMID 15355987)
- KN 93 promotes the reaction [Wortmannin inhibits the reaction [Zinc Sulfate results in increased phosphorylation of MAPK1 protein]] (PMID 15355987)
- Wortmannin promotes the reaction [KN 93 inhibits the reaction [Zinc Sulfate results in increased phosphorylation of MAPK1 protein]] (PMID 15355987)
- KN 93 inhibits the reaction [Zinc Sulfate results in increased phosphorylation of MAPK3 protein] (PMID 15355987)
- KN 93 promotes the reaction [Wortmannin inhibits the reaction [Zinc Sulfate results in increased phosphorylation of MAPK3 protein]] (PMID 15355987)
- Wortmannin promotes the reaction [KN 93 inhibits the reaction [Zinc Sulfate results in increased phosphorylation of MAPK3 protein]] (PMID 15355987)
- KN 93 inhibits the reaction [carvacrol results in increased secretion of TGFA protein] (PMID 32535744)

Effects on cell and tissue processes:
- KN 93 inhibits the reaction [rutecarpine inhibits the reaction [tert-Butylhydroperoxide results in increased cell death]], in Hep G2 Cells (PMID 28025122)
- KN 93 inhibits the reaction [carvacrol results in increased cell population proliferation], in HaCaT Cells (PMID 32535744)
- KN 93 inhibits the reaction [rutecarpine inhibits the reaction [tert-Butylhydroperoxide results in increased reactive oxygen species biosynthetic process]], in Hep G2 Cells (PMID 28025122)
